DNA-directed RNA polymerase III subunit RPC7 (gene POLR3G, UniProt O15318, HMDBP00744); also called DNA-directed RNA polymerase III subunit G, RNA polymerase III 32 kDa subunit, RNA polymerase III subunit C7, RPC32

Organism: Homo sapiens
Type: enzyme
Location: Nucleus
General function: Involved in DNA-directed RNA polymerase activity
Specific function: DNA-dependent RNA polymerase catalyzes the transcription of DNA into RNA using the four ribonucleoside triphosphates as substrates. Specific peripheric component of RNA polymerase III which synthesizes small RNAs, such as 5S rRNA and tRNAs. May direct with other members of the RPC3/POLR3C-RPC6/POLR3F-RPC7/POLR3G subcomplex RNA Pol III binding to the TFIIIB-DNA complex via the interactions between TFIIIB and POLR3F. May be involved either in the recruitment and stabilization of the subcomplex within RNA polymerase III, or in stimulating catalytic functions of other subunits during initiation. Plays a key role in sensing and limiting infection by intracellular bacteria and DNA viruses. Acts as nuclear and cytosolic DNA sensor involved in innate immune response. Can sense non-self dsDNA that serves as template for transcription into dsRNA. The non-self RNA polymerase III transcripts, such as Epstein-Barr virus-encoded RNAs (EBERs) induce type I interferon and NF- Kappa-B through the RIG-I pathway.

Reactions
reaction R00435 (experimental data)
reaction R00441 (experimental data)
reaction R00442 (experimental data)
reaction R00443 (experimental data)

Pathways
Cytosolic DNA-sensing pathway (map04623); Epstein-Barr virus infection (map05169); Purine metabolism (map00230); Pyrimidine metabolism (map00240); Pyrimidine metabolism (map00240); RNA polymerase (map03020)

Associated metabolites
Adenosine triphosphate; Guanosine triphosphate; Uridine triphosphate; Cytidine triphosphate; Pyrophosphate

Gene Ontology
Biological process: regulation of transcription from RNA polymerase III promoter; defense response to virus; innate immune response; positive regulation of interferon-beta production; termination of RNA polymerase III transcription; transcription elongation from RNA polymerase III promoter; positive regulation of innate immune response
Cellular component: DNA-directed RNA polymerase III complex
Molecular function: DNA-directed RNA polymerase activity

References
PMID 14702039, PMID 18669648, PMID 17287340, PMID 15372022, PMID 12391170, PMID 19631370, PMID 19609254, PMID 9171375